Curated chemical-gene interactions, Comparative Toxicogenomics Database
Organism: Rattus norvegicus

The compound results in increased expression of mRNA:
- Acat1, Ap2m1, Apex1, Arl2, Calm2, Cd3d, Cdc37, Cdkn1b, Celf2, Cyp2e1, Fgfr2, Gtf3c1, Hpn, Iapp, Id2, Irs3, Jtb, Maob, Mxi1, Ncam1, Nnat, Paics, Pde2a, Pla2g1b, Plaur, Polr1b, Ptgds, Ptprr, Reg3b, Rgs8, Rps3a, Shank2, Slc4a4, Snrk, Stat3, Syk, Syn2, Tmpo, Umod, Vtn (PMID 12102619)
- Eln, Gsn, Hbb-b1, Rab40c (PMID 12187120)
- Gucy1a1, Gucy1b1 (PMID 11331261)
- Calca (PMID 11919648)
- Fos (PMID 32147481)
- Hmox1 (PMID 17541025)
- Nos2 (PMID 11701602)
- Nos3 (PMID 10625313)
- Pde1a (PMID 11696475)
- Rela (PMID 36924863)

The compound results in decreased expression of mRNA:
- Actb, Aldh1a1, Alox15, Apoa1, Atp5f1a, Bckdhb, Capn2, Cd5, Cd53, Ckb, Clu, Cp, Crip2, Ctsd, Cyp11b2, Cyp2b15, Defb4, Dhcr7, Dync1i1, Dyrk1a, Fmo1, Gchfr, Gng7, Grk6, Grn, Gsta2, Hdc, Kng2, Mecr, Myo9b, Ndufa5, Nkx2-1, Pcsk1n, Pmp22, Ppp2cb, Rheb, Rpl6, Scgb1a1, Sdc4, Serpina3n, Snn, Thy1, Tnfrsf8, Uox, Ywhaz (PMID 12102619)
- Aldh2, Cybb, Nox1, Nox4 (PMID 17493633)
- Edn1 (PMID 11751199)

The compound results in increased expression of protein:
- Il1b, Il6, Nos2 (PMID 11701602)
- Fos, Npy (PMID 10426492)
- Gucy1a1, Gucy1b1 (PMID 11331261)
- Calca (PMID 19121572)
- Edn1 (PMID 12901495)
- Nos1 (PMID 14510930)
- Nos3 (PMID 10625313)
- Pde1a (PMID 11696475)

The compound results in decreased expression of protein:
- Ido1, Kmo, Kynu, Tdo2 (PMID 28659861)
- Aldh2 (PMID 17493633)
- Bcl2 (PMID 17678976)
- Edn1 (PMID 11751199)
- Nos2 (PMID 14732477)
- Prkg1 (PMID 11331261)
- Tnf (PMID 11744139)

The compound results in decreased activity of protein:
- Aldh2 (PMID 15331769)
- Mpo (PMID 8869312)

The compound results in increased activity of protein:
- Faah, Mgll (PMID 19515121)

The compound results in increased localization of protein:
- Rela (PMID 19733216)

The compound affects the expression of protein:
- Tac1 (PMID 18197882)

The compound results in decreased phosphorylation of protein:
- Vasp (PMID 11331261)

The compound results in increased phosphorylation of protein:
- Vasp (PMID 14551241)

Interactions in context:
- ALDH2 protein affects the metabolism of and results in increased activity of the compound (PMID 15331769)
- ALDH2 protein affects the reaction [the compound results in increased abundance of Reactive Oxygen Species] (PMID 17493633)
- Hemin inhibits the reaction [the compound results in decreased activity of ALDH2 protein] (PMID 17541025)
- Capsaicin inhibits the reaction [the compound results in increased expression of CALCA mRNA] (PMID 11919648)
- Dexamethasone inhibits the reaction [the compound results in increased expression of CALCA mRNA] (PMID 14729435)
- Ergotamine inhibits the reaction [the compound results in increased expression of CALCA protein] (PMID 19121572)
- Methylene Blue inhibits the reaction [the compound results in increased expression of CALCA mRNA] (PMID 11919648)
- NOS2 protein affects the reaction [the compound results in increased expression of CALCA mRNA] (PMID 14729435)
- pimagedine inhibits the reaction [the compound results in increased expression of CALCA mRNA] (PMID 14729435)
- Plant Oils inhibits the reaction [the compound results in increased expression of CALCA protein] (PMID 19121572)
- yufengningxin inhibits the reaction [the compound results in increased expression of CALCA protein] (PMID 36924863)
- the compound results in increased expression of and results in increased activity of CAT protein (PMID 12860443, 14732477)
- the compound affects the reaction [glyceryl 2-arachidonate affects the activity of CNR1 protein] (PMID 16775503)
- Losartan inhibits the reaction [the compound results in increased expression of EDN1 protein] (PMID 12901495)
- the compound promotes the reaction [FAAH protein results in increased chemical synthesis of Arachidonic Acid] (PMID 19515121)
- the compound promotes the reaction [FAAH protein results in increased degradation of anandamide] (PMID 19515121)
- anandamide inhibits the reaction [the compound results in increased expression of FOS protein] (PMID 19515121)
- Ergotamine inhibits the reaction [the compound results in increased expression of FOS protein] (PMID 19121572)
- evodiamine inhibits the reaction [the compound results in increased expression of FOS mRNA] (PMID 32147481)
- Plant Oils inhibits the reaction [the compound results in increased expression of FOS protein] (PMID 19121572)
- Pregabalin inhibits the reaction [the compound results in increased expression of FOS protein] (PMID 25290014)
- rizatriptan inhibits the reaction [the compound results in increased expression of FOS mRNA] (PMID 36924863)
- yufengningxin inhibits the reaction [the compound results in increased expression of FOS mRNA] (PMID 36924863)
- the compound inhibits the reaction [cupric nitrilotriacetate results in increased activity of GPT protein] (PMID 36305384)
- evodiamine inhibits the reaction [the compound results in increased expression of and results in increased phosphorylation of GRIA1 protein] (PMID 32147481)
- the compound results in increased expression of and results in increased phosphorylation of GRIA1 protein (PMID 32147481)
- GSTA3 protein affects the metabolism of the compound (PMID 8968379)
- GSTM2 protein affects the metabolism of the compound (PMID 8968379)
- [Hemin co-treated with the compound] results in increased expression of HMOX1 mRNA (PMID 17541025)
- [Hemin co-treated with the compound] results in increased expression of HMOX1 protein (PMID 17541025)
- rizatriptan inhibits the reaction [the compound results in increased expression of IL1B protein] (PMID 36924863)
- yufengningxin inhibits the reaction [the compound results in increased expression of IL1B protein] (PMID 36924863)
- the compound promotes the reaction [MGLL protein results in increased chemical synthesis of Glycerol] (PMID 19515121)
- the compound promotes the reaction [MGLL protein results in increased degradation of 2-oleoylglycerol] (PMID 19515121)
- acetylsalicylic acid lysinate inhibits the reaction [the compound results in increased expression of NOS1 protein] (PMID 15154853)
- Sumatriptan inhibits the reaction [the compound results in increased expression of NOS1 protein] (PMID 14510930)
- [the compound co-treated with Hemin] results in increased expression of NOS3 mRNA (PMID 17541025)
- the compound promotes the reaction [[Calcimycin results in increased activity of NOS3 protein] which results in increased abundance of Superoxides] (PMID 10625313)
- PDE1A protein inhibits the reaction [the compound results in increased abundance of Cyclic GMP] (PMID 11696475)
- Atorvastatin inhibits the reaction [the compound results in increased localization of RELA protein] (PMID 19733216)
- the compound results in increased expression of and results in increased phosphorylation of RELA protein (PMID 36924863)
- rizatriptan inhibits the reaction [the compound results in increased expression of and results in increased phosphorylation of RELA protein] (PMID 36924863)
- rizatriptan inhibits the reaction [the compound results in increased expression of RELA mRNA] (PMID 36924863)
- yufengningxin inhibits the reaction [the compound results in increased expression of and results in increased phosphorylation of RELA protein] (PMID 36924863)
- yufengningxin inhibits the reaction [the compound results in increased expression of RELA mRNA] (PMID 36924863)
- the compound results in increased expression of and results in increased activity of SOD2 protein (PMID 12860443, 14732477)
- Capsaicin inhibits the reaction [the compound results in decreased expression of TNF protein] (PMID 11744139)
- Methylene Blue inhibits the reaction [the compound results in decreased expression of TNF protein] (PMID 11744139)
- Benomyl inhibits the reaction [the compound results in increased phosphorylation of VASP protein] (PMID 15331769)
- Hemin inhibits the reaction [the compound results in decreased phosphorylation of VASP protein] (PMID 17541025)

Effects on cell and tissue processes:
- evodiamine inhibits the reaction [the compound results in increased behavioral response to formalin induced pain], in Foot (PMID 32147481)
- Flunarizine inhibits the reaction [the compound results in increased behavioral response to formalin induced pain], in Foot (PMID 32147481)
- the compound results in increased behavioral response to formalin induced pain, in Foot (PMID 32147481)
- Halothane inhibits the reaction [the compound affects calcium-mediated signaling], in Aorta, Thoracic (PMID 10389777)
- the compound affects calcium-mediated signaling, in Aorta, Thoracic (PMID 10389777)
- evodiamine inhibits the reaction [the compound results in increased detection of temperature stimulus involved in sensory perception of pain], in Tail (PMID 32147481)
- the compound results in increased detection of temperature stimulus involved in sensory perception of pain, in Tail (PMID 32147481)
- the compound inhibits the reaction [cupric nitrilotriacetate results in increased DNA biosynthetic process], in Liver (PMID 36305384)
- the compound inhibits the reaction [cupric nitrilotriacetate results in increased DNA biosynthetic process], in Kidney (PMID 36305384)
- the compound inhibits the reaction [Carbon Tetrachloride results in increased glutathione transferase activity], in Liver (PMID 27758841)
- the compound inhibits the reaction [Carbon Tetrachloride results in increased lactate dehydrogenase activity], in Serum (PMID 27758841)
- the compound inhibits the reaction [cupric nitrilotriacetate results in increased L-aspartate:2-oxoglutarate aminotransferase activity], in Serum (PMID 36305384)
- the compound inhibits the reaction [cupric nitrilotriacetate results in increased leukocyte migration involved in inflammatory response], in Liver (PMID 36305384)
- the compound inhibits the reaction [[cupric nitrilotriacetate results in increased lipid oxidation] which results in increased abundance of Malondialdehyde], in Liver (PMID 36305384)
- the compound inhibits the reaction [[cupric nitrilotriacetate results in increased lipid oxidation] which results in increased abundance of Malondialdehyde], in Kidney (PMID 36305384)
- the compound inhibits the reaction [[Carbon Tetrachloride results in increased membrane lipid catabolic process] which results in increased abundance of Malondialdehyde], in Liver (PMID 27758841)
- the compound inhibits the reaction [Carbon Tetrachloride results in increased negative regulation of glutathione peroxidase activity], in Liver (PMID 27758841)
- the compound results in decreased neutrophil activation, in Lung (PMID 8869312)
- evodiamine inhibits the reaction [[the compound affects nitric oxide metabolic process] which results in increased abundance of Nitric Oxide], in Serum (PMID 32147481)
- Flunarizine inhibits the reaction [[the compound affects nitric oxide metabolic process] which results in increased abundance of Nitric Oxide], in Serum (PMID 32147481)
- the compound affects nitric oxide metabolic process, in Serum (PMID 32147481)
- [the compound affects nitric oxide metabolic process] which results in increased abundance of Nitric Oxide, in Serum (PMID 32147481)
- the compound results in increased response to oxidative stress, in Basilar Artery (PMID 19246430)
- the compound affects serotonin metabolic process, in Serum (PMID 36924863)
- [the compound affects serotonin metabolic process] which results in decreased abundance of Serotonin, in Serum (PMID 36924863)
- rizatriptan inhibits the reaction [[the compound affects serotonin metabolic process] which results in decreased abundance of Serotonin], in Serum (PMID 36924863)
- yufengningxin inhibits the reaction [[the compound affects serotonin metabolic process] which results in decreased abundance of Serotonin], in Serum (PMID 36924863)
- Halothane inhibits the reaction [the compound inhibits the reaction [Norepinephrine results in increased vasoconstriction]], in Aorta, Thoracic (PMID 10389777)
- the compound inhibits the reaction [Norepinephrine results in increased vasoconstriction], in Aorta, Thoracic (PMID 10389777)
- diphenyleneiodonium inhibits the reaction [the compound inhibits the reaction [15-Hydroxy-11 alpha,9 alpha-(epoxymethano)prosta-5,13-dienoic Acid results in decreased vasodilation]], in Aorta (PMID 25576686)
- diphenyleneiodonium inhibits the reaction [the compound results in increased vasodilation], in Heart (PMID 25576686)
- Lipopolysaccharides inhibits the reaction [the compound results in increased vasodilation], in Muscle, Skeletal (PMID 11230718)
- the compound inhibits the reaction [15-Hydroxy-11 alpha,9 alpha-(epoxymethano)prosta-5,13-dienoic Acid results in decreased vasodilation], in Aorta (PMID 25576686)
- the compound results in increased vasodilation, in Muscle, Skeletal (PMID 11230718)
- the compound results in increased vasodilation, in Basilar Artery (PMID 19246430)
- the compound results in increased vasodilation, in Lung, Blood Vessels (PMID 7729008)
- the compound results in increased vasodilation, in Blood Vessels (PMID 9024144)
- the compound results in increased vasodilation, in Heart (PMID 25576686)

Compound: Nitroglycerin (MeSH D005996)
